References for The Transmembrane and TPR Repeat-containing Protein 3 (TMTC3) Family (TC 8.A.95)

Farhan, S.M.K., K.C.J. Nixon, M. Everest, T.N. Edwards, S. Long, D. Segal, M.J. Knip, H.H. Arts, R. Chakrabarti, J. Wang, J.F. Robinson, D. Lee, S.M. Mirsattari, C.A. Rupar, V.M. Siu, , M.O. Poulter, R.A. Hegele, and J.M. Kramer. (2017). Identification of a novel synaptic protein, TMTC3, involved in periventricular nodular heterotopia with intellectual disability and epilepsy. Hum Mol Genet. [Epub: Ahead of Print]
Jerber, J., M.S. Zaki, J.Y. Al-Aama, R.O. Rosti, T. Ben-Omran, E. Dikoglu, J.L. Silhavy, C. Caglar, D. Musaev, B. Albrecht, K.P. Campbell, T. Willer, M. Almuriekhi, A.O. Çağlayan, J. Vajsar, K. Bilgüvar, G. Ogur, R. Abou Jamra, M. Günel, and J.G. Gleeson. (2016). Biallelic Mutations in TMTC3, Encoding a Transmembrane and TPR-Containing Protein, Lead to Cobblestone Lissencephaly. Am J Hum Genet 99: 1181-1189.
LUETHY, E. and W. RUTISHAUSER. (1961). [On the differential diagnosis of brief duration unconsciousness. Pressure-postpressure syncope]. Schweiz Med Wochenschr 91: 861-864.
Racapé, M., J.P. Duong Van Huyen, R. Danger, M. Giral, F. Bleicher, Y. Foucher, A. Pallier, P. Pilet, P. Tafelmeyer, J. Ashton-Chess, E. Dugast, S. Pettré, B. Charreau, J.P. Soulillou, and S. Brouard. (2011). The involvement of SMILE/TMTC3 in endoplasmic reticulum stress response. PLoS One 6: e19321.